A KEGG ortholog group

Reactions catalysed
  D-Tagatose 1,6-bisphosphate <=> Glycerone phosphate + D-Glyceraldehyde 3-phosphate (R01069)

Pathways
  Galactose metabolism (map00052)
  Metabolic pathways (map01100)

Name of this ortholog: D-tagatose-1,6-bisphosphate aldolase subunit GatZ/KbaZ
KEGG ortholog K16371
Symbol: gatZ-kbaZ

Genes in model organisms
  Escherichia coli K-12 MG1655: gatZ, kbaZ

Cross-references
  COG: COG4573

References
  Brinkkotter A et al. Pathways for the utilization of N-acetyl-galactosamine and galactosamine in Escherichia coli. Mol Microbiol 37:125-35 (2000) doi:10.1046/j.1365-2958.2000.01969.x
  Brinkkotter A et al. Two class II D-tagatose-bisphosphate aldolases from enteric bacteria. Arch Microbiol 177:410-9 (2002) doi:10.1007/s00203-002-0406-6
